Curated chemical-gene interactions, Comparative Toxicogenomics Database
Organism: Gallus gallus

Effects on cell and tissue processes:
- the compound inhibits the reaction [Hydrogen Peroxide results in increased cell death], in Chick Embryo, Myocytes, Cardiac, Cells, Cultured (PMID 22864749)
- the compound inhibits the reaction [Hydrogen Peroxide results in increased positive regulation of JNK cascade], in Chick Embryo, Myocytes, Cardiac, Cells, Cultured (PMID 22864749)
- the compound inhibits the reaction [Hydrogen Peroxide affects regulation of mitochondrial membrane potential], in Chick Embryo, Myocytes, Cardiac, Cells, Cultured (PMID 22864749)
- the compound inhibits the reaction [Hydrogen Peroxide results in increased response to reactive oxygen species], in Chick Embryo, Myocytes, Cardiac, Cells, Cultured (PMID 22864749)

Compound: ginsenoside Rb1 (MeSH C442759)
